Relations of Homo sapiens ZNF227 in Comparative Toxicogenomics Database, through Pathway Commons
Pathway Commons computed the links between genes from records about chemicals. Many just mean that two genes share a chemical or a treatment in the cited papers.

ZNF227 is affected by CGP 52608 [PMID 28238834]; Lactic Acid [PMID 30851411]; N(alpha)-methyl-L-tryptophan [PMID 31054353]; acrolein [PMID 32699268]; acrylamide [PMID 32763439]; alpha-pinene [PMID 32699268]; carbamazepine [PMID 25979313]; cisplatin [PMID 27594783]; copper(II) sulfate [PMID 19549813]; cyclosporin A [PMID 20106945, 25562108]; dicrotophos [PMID 28302478]; doxorubicin [PMID 29803840]; ethyl methanesulfonate [PMID 23649840]; formaldehyde [PMID 20655997]; hydralazine [PMID 17183730]; methyl methanesulfonate [PMID 23649840]; ozone [PMID 32699268, 35430440]; quercetin [PMID 21632981]; tert-butyl hydroperoxide [PMID 15336504]; testosterone [PMID 33359661]; urethane [PMID 28818685]; valproic acid [PMID 17183730, 29154799]; volatile organic compound [PMID 32699268].
ZNF227 is in a complex with RORA.